probable transcriptional regulator (PA1884)

Organism: Pseudomonas aeruginosa PAO1
Location: Cytoplasmic
Specific function: DNA binding, sequence-specific DNA binding

Gene Ontology
Function: DNA binding; sequence-specific DNA binding